MNXR176722: 1-acylglycerolphosphate acyltransferase

Reaction: L-PHOSPHATIDATE (MNXM1107832) + CoA (MNXM727276) = ACYL-SN-GLYCEROL-3P (MNXM491067) + Fatty-Acyl-CoA (MNXM729262)
Not balanced or not checked.
Compounds:
- L-PHOSPHATIDATE (MNXM1107832; seedM:cpd27368), C5H5O8P*2, charge -2, SMILES [*]C(=O)OC[C@H](COP(=O)([O-])[O-])OC([*])=O
- CoA (MNXM727276; chebi:57287), C21H32N7O16P3S, charge -4, SMILES CC(C)(COP(=O)([O-])OP(=O)([O-])OC[C@H]1O[C@@H](N2C=NC3=C2N=CN=C3N)[C@H](O)[C@@H]1OP(=O)([O-])[O-])[C@@H](O)C(=O)NCCC(=O)NCCS
- ACYL-SN-GLYCEROL-3P (MNXM491067; seedM:cpd22235), C4H6O7P*, charge -2, SMILES [*]C(=O)OC[C@@H](O)COP(=O)([O-])[O-]
- Fatty-Acyl-CoA (MNXM729262; seedM:cpd27059), C22H31N7O17P3S*, charge -4, SMILES [*]C(=O)SCCNC(=O)CCNC(=O)[C@H](O)C(C)(C)COP(=O)([O-])OP(=O)([O-])OC[C@H]1O[C@@H](N2C=NC3=C(N)N=CN=C32)[C@H](O)[C@@H]1OP(=O)([O-])[O-]
EC numbers: 2.3.1.51 (1-acylglycerol-3-phosphate O-acyltransferase)

The same reaction in each source database:
- ModelSEED rxn23713 (1-acylglycerolphosphate acyltransferase; 1-acyl-sn-glycero-3-phosphate acyltransferase; 1-acyl-sn-glycerol 3-phosphate acyltransferase; 1-acylglycero-3-phosphate acyltransferase; 1-acylglycerol-3-phosphate O-acyltransferase; 1-acylglycerophosphate acyltransferase; RXN-1623.c; acyl-CoA:1-acyl-sn-glycerol-3-phosphate 2-O-acyltransferase; lysophosphatidic acid-acyltransferase): ACYL-SN-GLYCEROL-3P + Fatty-Acyl-CoA = CoA + L-PHOSPHATIDATE
- ModelSEED rxn23714 (1-acylglycerolphosphate acyltransferase; 1-acyl-sn-glycero-3-phosphate acyltransferase; 1-acyl-sn-glycerol 3-phosphate acyltransferase; 1-acylglycero-3-phosphate acyltransferase; 1-acylglycerol-3-phosphate O-acyltransferase; 1-acylglycerophosphate acyltransferase; RXN-1623.e; acyl-CoA:1-acyl-sn-glycerol-3-phosphate 2-O-acyltransferase; lysophosphatidic acid-acyltransferase): ACYL-SN-GLYCEROL-3P + Fatty-Acyl-CoA = CoA + L-PHOSPHATIDATE
- ModelSEED rxn23715 (1-acylglycerolphosphate acyltransferase; 1-acyl-sn-glycero-3-phosphate acyltransferase; 1-acyl-sn-glycerol 3-phosphate acyltransferase; 1-acylglycero-3-phosphate acyltransferase; 1-acylglycerol-3-phosphate O-acyltransferase; 1-acylglycerophosphate acyltransferase; RXN-1623.p; acyl-CoA:1-acyl-sn-glycerol-3-phosphate 2-O-acyltransferase; lysophosphatidic acid-acyltransferase): ACYL-SN-GLYCEROL-3P + Fatty-Acyl-CoA = CoA + L-PHOSPHATIDATE
- ModelSEED rxn23716 (1-acylglycerolphosphate acyltransferase; 1-acyl-sn-glycero-3-phosphate acyltransferase; 1-acyl-sn-glycerol 3-phosphate acyltransferase; 1-acylglycero-3-phosphate acyltransferase; 1-acylglycerol-3-phosphate O-acyltransferase; 1-acylglycerophosphate acyltransferase; RXN-1623.r; acyl-CoA:1-acyl-sn-glycerol-3-phosphate 2-O-acyltransferase; lysophosphatidic acid-acyltransferase): ACYL-SN-GLYCEROL-3P + Fatty-Acyl-CoA = CoA + L-PHOSPHATIDATE
- ModelSEED rxn23717 (1-acylglycerolphosphate acyltransferase; 1-acyl-sn-glycero-3-phosphate acyltransferase; 1-acyl-sn-glycerol 3-phosphate acyltransferase; 1-acylglycero-3-phosphate acyltransferase; 1-acylglycerol-3-phosphate O-acyltransferase; 1-acylglycerophosphate acyltransferase; RXN-1623.v; acyl-CoA:1-acyl-sn-glycerol-3-phosphate 2-O-acyltransferase; lysophosphatidic acid-acyltransferase): ACYL-SN-GLYCEROL-3P + Fatty-Acyl-CoA = CoA + L-PHOSPHATIDATE
- ModelSEED rxn37766 (1-acylglycerol-3-phosphate O-acyltransferase; 1-acyl-sn-glycero-3-phosphate acyltransferase; 1-acyl-sn-glycerol 3-phosphate acyltransferase; 1-acylglycero-3-phosphate acyltransferase; 1-acylglycerolphosphate acyltransferase; 1-acylglycerophosphate acyltransferase; RXN-1623.m; acyl-CoA:1-acyl-sn-glycerol-3-phosphate 2-O-acyltransferase; lysophosphatidic acid-acyltransferase): ACYL-SN-GLYCEROL-3P + Fatty-Acyl-CoA = CoA + L-PHOSPHATIDATE
